Pathway figure: Illustration of the Fas-FasL pathway
Paper: Autoimmune lymphoproliferative immunodeficiencies (ALPID) in childhood: breakdown of immune homeostasis and immune dysregulation. Vasil Toskov, et al. Mol Cell Pediatr. 2023 Dec;10(NA):11. PMC10499775, F1
Automatic matches of the figure's words to Homo sapiens gene names (unchecked): FAS, FADD, CASP8, CASP10, MTOR

Caption: Illustration of the Fas-FasL pathway. Fas (CD95) is a trimeric receptor of the tumor TNF-R family and after binding of the Fas ligand (FasL, CD95L), recruits the adaptor FADD, which in turn forms the so-called DISC together with pro-caspase-8 and pro-caspase-10. Following activation, caspase-8 and caspase-10 then initiate the extrinsic apoptotic pathway leading to proteolysis, DNA degradation, and apoptosis. Mutations in the genes responsible for the Fas-FasL signaling cascade (FAS, FASLG, FADD, CASP10) lead to the development of ALPS. Hallmarks of the disease are increased ALPS biomarkers (Vitamin B12 and sFasL), as well as a massive expansion of double-negative T cells (DNT). Increased AKT/mTOR activation leads to DNT hyperproliferation and can be inhibited via mTOR inhibitors such as sirolimus (rapamycin)
